Shikimate transporter (shiA, b1981, UniProt P76350)

Organism: Escherichia coli K-12 MG1655
Location: Cell inner membrane; Multi-pass membrane protein
General function: Involved in transporter activity
Specific function: Specific function unknown

Pathways:
Secondary Metabolites: Shikimate Pathway (PW000985)

Metabolites:
Hydrogen ion; Shikimic acid

Gene Ontology:
Component: cell part; integral to membrane; intrinsic to membrane; membrane; membrane part
Function: transporter activity
Process: establishment of localization; transmembrane transport; transport

References:
PMID 9278503, PMID 15919996, PMID 16738553, PMID 9097040, PMID 9524262